Relations of Homo sapiens AKR1C7P in Comparative Toxicogenomics Database, through Pathway Commons

AKR1C7P is affected by S-(1,2-dichlorovinyl)-L-cysteine [PMID 35811015]; lipopolysaccharide [PMID 35811015].